Timm21 (MGI:MGI:1920595)
GO-CAM causal activity model. Organism: Mus musculus.

Annotated activities:
- Timm21 has no recorded molecular function [GO_REF:0000015]
Other statements:
- Timm21 (located in mitochondrion) [PMID 18614015]